Characterised fungal biosynthetic genes: arthripenoids (FunBGCs)

Organism: Nectria sp. (in: ascomycete fungi)

Genes, in cluster order
- ntnL (AYO60872.1; 201 aa, +): NADPH-dependent FMN reductase NtnL